Brusatol: A potential anti-tumor quassinoid from Brucea javanica
Brusatol: A potential anti-tumor quassinoid from Brucea javanica. Xiao-qi Yu, et al. Chin Herb Med. 2020 Oct;12(4):359-366. PMC9476775, F6

Major mechanisms of brusatol against pancreatic cancer. Brusatol activates JNK/P38 MAPK pathway and inhibits NF-κB/STAT3 pathway to induce apoptosis. And JNK/P38 MAPK inhibitors restrain the inactivation of NF-κB/STAT3 pathway caused by brusatol.

Text mining of the figure suggests these Homo sapiens genes: MAPK8, MAPK9, MAPK10, CRK, MAPK14, MAPK1, AIMP2, GRAP2, AHSA1, POLDIP2, MAPK11, MAPK12, MAPK13, MAPK3, BCL2, BAX, NFKB1, STAT3
